juglone
Homo sapiens, Comparative Toxicogenomics Database, MeSH C005134

Juglone results in decreased expression of protein:
- CCND1, CTNNB1, HES1, PCNA, PTGS2, TNF (PMID 31916655)
- CCND3 (PMID 29992683)

Juglone results in decreased expression of mRNA:
- BCL2, CCND1, CTNNB1, HES1, PTGS2, TNF (PMID 31916655)

Juglone results in increased expression of mRNA:
- BAD, BAX, CASP3, PPARG (PMID 31916655)
- TIMP2 (PMID 29992683)

Juglone results in increased expression of protein:
- BAD, BAX, BBC3, PPARG (PMID 31916655)

Juglone results in increased activity of protein:
- CASP8 (PMID 20138029)

Juglone affects the phosphorylation of protein:
- DAB2 (PMID 12881709)

Juglone results in decreased activity of protein:
- DHODH (PMID 10658902)

Interactions in context:
- juglone inhibits the reaction [Tetrachlorodibenzodioxin results in increased activity of AHR protein] (PMID 19269596)
- [Indomethacin co-treated with juglone] results in increased expression of BAD mRNA (PMID 31916655)
- [Indomethacin co-treated with juglone] results in increased expression of BAD protein (PMID 31916655)
- [juglone co-treated with Ascorbic Acid] results in increased expression of BAD protein (PMID 29992683)
- [Indomethacin co-treated with juglone] results in increased expression of BAX mRNA (PMID 31916655)
- [Indomethacin co-treated with juglone] results in increased expression of BAX protein (PMID 31916655)
- [juglone co-treated with Ascorbic Acid] results in increased expression of BAX protein (PMID 29992683)
- [Indomethacin co-treated with juglone] results in increased expression of BBC3 protein (PMID 31916655)
- [Indomethacin co-treated with juglone] results in decreased expression of BCL2 mRNA (PMID 31916655)
- [juglone co-treated with Ascorbic Acid] affects the expression of BID protein (PMID 29992683)
- [Indomethacin co-treated with juglone] results in increased expression of CASP3 mRNA (PMID 31916655)
- [juglone co-treated with Ascorbic Acid] results in decreased expression of CASP3 protein (PMID 29992683)
- [juglone co-treated with Ascorbic Acid] results in decreased activity of CAT protein (PMID 29992683)
- [Indomethacin co-treated with juglone] results in decreased expression of CCND1 mRNA (PMID 31916655)
- [Indomethacin co-treated with juglone] results in decreased expression of CCND1 protein (PMID 31916655)
- Ascorbic Acid promotes the reaction [juglone results in decreased expression of CCND3 protein] (PMID 29992683)
- [juglone co-treated with Ascorbic Acid] results in decreased expression of CDK4 protein (PMID 29992683)
- [Indomethacin co-treated with juglone] results in decreased expression of CTNNB1 mRNA (PMID 31916655)
- [Indomethacin co-treated with juglone] results in decreased expression of CTNNB1 protein (PMID 31916655)
- juglone inhibits the reaction [Tetradecanoylphorbol Acetate results in increased expression of E2F4 protein] (PMID 20479004)
- juglone inhibits the reaction [Tetradecanoylphorbol Acetate results in increased expression of EGR1 protein] (PMID 20479004)
- [juglone co-treated with Ascorbic Acid] results in decreased activity of GSR protein (PMID 29992683)
- [Indomethacin co-treated with juglone] results in decreased expression of HES1 mRNA (PMID 31916655)
- [Indomethacin co-treated with juglone] results in decreased expression of HES1 protein (PMID 31916655)
- juglone inhibits the reaction [Tetradecanoylphorbol Acetate results in increased expression of MAP1LC3B protein] (PMID 20479004)
- [juglone co-treated with Ascorbic Acid] results in decreased phosphorylation of MAPK1 protein (PMID 29992683)
- [juglone co-treated with Ascorbic Acid] results in decreased phosphorylation of MAPK3 protein (PMID 29992683)
- [juglone co-treated with Ascorbic Acid] affects the expression of MMP2 mRNA (PMID 29992683)
- [juglone co-treated with Ascorbic Acid] results in decreased expression of MMP9 mRNA (PMID 29992683)
- [juglone co-treated with Ascorbic Acid] results in increased degradation of PARP1 protein (PMID 29992683)
- [Indomethacin co-treated with juglone] results in decreased expression of PCNA protein (PMID 31916655)
- [Indomethacin co-treated with juglone] results in increased expression of PPARG mRNA (PMID 31916655)
- [Indomethacin co-treated with juglone] results in increased expression of PPARG protein (PMID 31916655)
- [Indomethacin co-treated with juglone] results in decreased expression of PTGS2 mRNA (PMID 31916655)
- [Indomethacin co-treated with juglone] results in decreased expression of PTGS2 protein (PMID 31916655)
- [juglone co-treated with Ascorbic Acid] results in decreased expression of PTGS2 mRNA (PMID 29992683)
- [juglone co-treated with Ascorbic Acid] affects the expression of TIMP1 mRNA (PMID 29992683)
- [Indomethacin co-treated with juglone] results in decreased expression of TNF mRNA (PMID 31916655)
- [Indomethacin co-treated with juglone] results in decreased expression of TNF protein (PMID 31916655)
- [juglone co-treated with Ascorbic Acid] results in increased phosphorylation of TP53 protein (PMID 29992683)
- TXNRD1 protein results in increased reduction of juglone (PMID 21172426)
- TXNRD2 protein results in increased reduction of juglone (PMID 21172426)
- [juglone co-treated with Ascorbic Acid] results in decreased expression of VEGFA mRNA (PMID 29992683)

Effects on cell and tissue processes:
- [Indomethacin co-treated with juglone] results in increased apoptotic body, in HT29 Cells (PMID 31916655)
- juglone results in increased apoptotic body, in Pancreas, Cell Line, Tumor (PMID 32610056)
- juglone results in increased apoptotic body, in HT29 Cells (PMID 31916655)
- [juglone co-treated with Ascorbic Acid] results in increased apoptotic DNA fragmentation, in Thyroid Gland, Cell Line, Tumor (PMID 29992683)
- juglone results in increased apoptotic DNA fragmentation, in Thyroid Gland, Cell Line, Tumor (PMID 29992683)
- Deferoxamine inhibits the reaction [juglone results in increased apoptotic process], in Pancreas, Cell Line, Tumor (PMID 32610056)
- ferrostatin-1 inhibits the reaction [juglone results in increased apoptotic process], in Pancreas, Cell Line, Tumor (PMID 32610056)
- juglone results in increased apoptotic process, in Pancreas, Cell Line, Tumor (PMID 32610056)
- [juglone co-treated with Ascorbic Acid] results in decreased cell chemotaxis, in Thyroid Gland, Cell Line, Tumor (PMID 29992683)
- Acetylcysteine inhibits the reaction [[juglone co-treated with Ascorbic Acid] results in increased cell death], in Thyroid Gland, Cell Line, Tumor (PMID 29992683)
- Acetylcysteine inhibits the reaction [juglone results in increased cell death], in Thyroid Gland, Cell Line, Tumor (PMID 29992683)
- Ascorbic Acid promotes the reaction [juglone results in increased cell death], in Thyroid Gland, Cell Line, Tumor (PMID 29992683)
- Glutathione inhibits the reaction [juglone results in increased cell death], in Thyroid Gland, Cell Line, Tumor (PMID 29992683)
- juglone results in increased cell death, in Thyroid Gland, Cell Line, Tumor (PMID 29992683)
- juglone affects the reaction [thymoquinone results in decreased cellular metabolic process], in Pancreas, Cell Line, Tumor (PMID 32610056)
- juglone results in decreased cellular metabolic process, in Pancreas, Cell Line, Tumor (PMID 32610056)
- juglone results in decreased cellular metabolic process, in HT29 Cells (PMID 31916655)
- thymoquinone affects the reaction [juglone results in decreased cellular metabolic process], in Pancreas, Cell Line, Tumor (PMID 32610056)
- [juglone co-treated with Ascorbic Acid] results in decreased glutathione biosynthetic process, in Thyroid Gland, Cell Line, Tumor (PMID 29992683)
- [juglone co-treated with Indomethacin] affects mitotic cell cycle process, in HT29 Cells (PMID 31916655)
- Ascorbic Acid promotes the reaction [juglone results in increased negative regulation of mitotic cell cycle], in Thyroid Gland, Cell Line, Tumor (PMID 29992683)
- juglone results in increased negative regulation of mitotic cell cycle, in Thyroid Gland, Cell Line, Tumor (PMID 29992683)
- Acetylcysteine inhibits the reaction [[juglone co-treated with Ascorbic Acid] results in increased reactive oxygen species biosynthetic process], in Thyroid Gland, Cell Line, Tumor (PMID 29992683)
- Acetylcysteine inhibits the reaction [juglone results in increased reactive oxygen species biosynthetic process], in Thyroid Gland, Cell Line, Tumor (PMID 29992683)
- [juglone co-treated with Ascorbic Acid] results in increased reactive oxygen species biosynthetic process, in Thyroid Gland, Cell Line, Tumor (PMID 29992683)
- juglone results in increased reactive oxygen species biosynthetic process, in Thyroid Gland, Cell Line, Tumor (PMID 29992683)
- [juglone co-treated with Ascorbic Acid] results in decreased superoxide dismutase activity, in Thyroid Gland, Cell Line, Tumor (PMID 29992683)
- [juglone co-treated with Ascorbic Acid] results in decreased wound healing, spreading of cells, in Thyroid Gland, Cell Line, Tumor (PMID 29992683)
